Reconstruction of a Genome-Scale Metabolic Network for Shewanella oneidensis MR-1 and Analysis of its Metabolic Potential for Bioelectrochemical Systems
Reconstruction of a Genome-Scale Metabolic Network for Shewanella oneidensis MR-1 and Analysis of its Metabolic Potential for Bioelectrochemical Systems. Jiahao Luo, et al. Front Bioeng Biotechnol. 2022;10:913077. PMC9133699, F9

Simulation results of the flux distribution for 3HB synthesis. Blue or red fluxes represent iLJ1162 simulation results without or with inward electrons. The blue module represents the threonine bypass, the green module represents the serine bypass and orange represents the pentose phosphate pathway. Abbreviation: For, formate; L-asp, l-aspartate; 4pasp, 4-phospho-l-aspartate; aspsa, l-aspartate 4-semialdehyde; hom_L, l-homoserine; phom, O-phospho-l-homoserine; Thr, l-threonine; acald, acetaldehyde; AaCoA, acetoacetyl-CoA; 3hbCoA, 3-hydroxybutanoyl-CoA.

Text mining of the figure suggests these Homo sapiens genes: APC, MAL, HP
